Reactions and enzymes of one metabolic pathway
1. parathion + H2O = 4-nitrophenol + diethyl thiophosphate
   enzyme: aryldialkylphosphatase (EC 3.1.8.1) [Homo sapiens PON1, PON3; Mus musculus Pon1, Pon3]
   note: natural substrates
   ids: KEGG R05421; MetaCyc ARYLDIALKYL-PHOSPHATASE-RXN; BRENDA BS380695
2. Diethylthiophosphoric acid + H2O <=> Diethylphosphoric acid + Hydrogen sulfide
   enzyme: no enzyme assigned;  (EC 3.13.1)
   note: natural substrates
   ids: KEGG R05486; MetaCyc PHOSPHO-DETHIO-RXN
Gene names in square brackets are Swiss-Prot proteins with that EC number.

Pathway: parathion degradation (MetaCyc pathway; reactions matched in BKMS-react)